EC 2.1.1.26: iodophenol O-methyltransferase (BRENDA)
Reaction: S-adenosyl-L-methionine + 2-iodophenol = S-adenosyl-L-homocysteine + 2-iodophenol methyl ether
Class: Transferases > Transferring one-carbon groups > Methyltransferases
Synonyms: DIB O-methyltransferase (3,5-diiodo-4-hydroxy-benzoic acid), iodophenol methyltransferase

Tonita, K.; Cha, M.C.; Lardy, H.A. Enzymic O-methylation of iodinated phenols and thyroide hormones (1964), J. Biol. Chem., 239, 1202-1207.
Organisms: no activity in Cavia porcellus, Oryctolagus cuniculus, Pigeon, Rattus norvegicus
Protein: liver [no activity in Cavia porcellus]; Sprague-Dawley rat [Rattus norvegicus]
Substrates and products: 3,5,3',5'-tetraiodothyroacetic acid + S-adenosyl-L-methionine -> [4-(4-methoxy-3,5-diiodophenoxy)-3,5-diiodophenyl]-acetic acid + S-adenosyl-L-homocysteine [Rattus norvegicus]; 3,5,3'-triiodo-L-thyronine + S-adenosyl-L-methionine -> 3,5,3'-triiodo-O-methyl-L-thyronine + S-adenosyl-L-homocysteine (poor substrate) [Rattus norvegicus]; 3,5,3'-triiodothyroacetic acid + S-adenosyl-L-methionine -> [3,5-diiodo-4-(3-iodo-4-methoxyphenoxy)phenyl]-acetic acid + S-adenosyl-L-homocysteine (poor substrate) [Rattus norvegicus]; 3,5-diiodo-4-hydroxybenzoic acid + S-adenosyl-L-methionine -> 3,5-diiodo-4-methoxybenzoic acid + S-adenosyl-L-homocysteine (DIB is the most effective substrate) [Rattus norvegicus, Oryctolagus cuniculus, Pigeon]; L-thyroxine + S-adenosyl-L-methionine -> 3,5,3'5'-tetraiodo-O'-methyl-L-thyronine + S-adenosyl-L-homocysteine (poor substrate) [Rattus norvegicus]
Metals and ions: Mg2+ (required) [Rattus norvegicus]
Activators (+): ATP (required) [Rattus norvegicus]
Inhibitors (-): 3,5-Diiodo-4-hydroxybenzoic acid (substrate inhibition above 0.2 mM) [Rattus norvegicus]; activity is suppressed by extract from microsomal fraction [Rattus norvegicus]
KM: 0.0015 mM for S-adenosyl-L-methionine [Rattus norvegicus]; 0.0034 mM for 3,5-Diiodo-4-hydroxybenzoic acid [Rattus norvegicus]
Specific activity: 0.0002 µmol/min/mg (purified enzyme with 3,5-diiodo-4-hydroxybenzoic acid as substrate) [Rattus norvegicus]
Localisation: soluble [Rattus norvegicus]
Source tissue: kidney [Rattus norvegicus, Oryctolagus cuniculus]; liver [Rattus norvegicus, Oryctolagus cuniculus, Pigeon]; no activity found in muscle [Oryctolagus cuniculus, Pigeon]
pH optimum: 6 [Rattus norvegicus]
pH range: 5.2-8 [Rattus norvegicus]
Purification: partial [Rattus norvegicus]